Pathway figure: Stepwise and schematic representation of the reovirus type 3 Dearing mechanism of action in the cytoplasm of cancer cells with an activated ras signaling pathway
Paper: Oncolytic Reovirus in Combination With Chemotherapy in Metastatic or Recurrent Non–Small Cell Lung Cancer Patients With KRAS-Activated Tumors. Miguel A. Villalona-Calero, et al. Cancer. ;122(6):875-883. PMC5068485, F1

Caption: Stepwise and schematic representation of the reovirus type 3 Dearing mechanism of action in the cytoplasm of cancer cells with an activated ras signaling pathway. The phosphorylated proteins (EGFR, and PKR) are tagged with P. EGFR indicates epidermal growth factor receptor; mRNA, messenger RNA; PKR, protein kinase R.
